S6BAN1
Organism: Homo sapiens

Complexes listed under this subunit:
1. Q6NS95, S6BAN1 [PDB; PDB:5whj]